INSM1
Organism: Homo sapiens
Identifier: Q01101
Protein name: Insulinoma-associated protein 1

Regulation collected from pathway and interaction resources:
- INSM1 (Insulinoma-associated protein 1) inhibits INSM1 [SPIKE; PMID 11842116]
- INSM1 (Insulinoma-associated protein 1) represses transcription of INSM1 [ExTRI, PAZAR, Pavlidis2021, TFe, DoRothEA confidence A; PMID 11842116, 12890672, 16052225, 17300785, 19604042, 23079673]
- TCF3 (Transcription factor E2-alpha) induces transcription of INSM1 [ExTRI, NTNU.Curated, Pavlidis2021; PMID 12890672, 17300785]
- ASCL1 (Achaete-scute homolog 1) induces transcription of INSM1 [GEREDB, Pavlidis2021; PMID 19542360]
- CREBBP (Histone lysine acetyltransferase CREBBP) induces transcription of INSM1 [SIGNOR, TRRUST; PMID 17300785]
- MYC (Myc proto-oncogene protein) induces transcription of INSM1 [DoRothEA-A, HTRI, HTRIdb, RegNetwork, TRED, DoRothEA confidence A; PMID 12695333]
- NEUROD1 (Neurogenic differentiation factor 1) induces transcription of INSM1 [ExTRI, Pavlidis2021; PMID 12890672]
- NEUROG3 (Neurogenin-3) induces transcription of INSM1 [ExTRI, SIGNOR; PMID 17300785]
- POU1F1 (Pituitary-specific positive transcription factor 1) induces transcription of INSM1 [TRRUST, DoRothEA confidence D; PMID 8188699]
- Binding partners, no direction known: CCND1 [HPRD, Lit-BM-17, SPIKE; PMID 16569215]; MPP3 [HPRD, SPIKE; PMID 16169070]; SORBS1 [HPRD, SPIKE; PMID 12079283]; TUBB3 [HPRD, SPIKE; PMID 16169070, 17145710]

Intercellular roles and location: intracellular